Reaction: NADP(+) (MNXM5) + Ceramide II (MNXM729911) + H2O (WATER) = O2 (MNXM735438) + NADPH (MNXM738702)
Not balanced or not checked.

The same reaction in each source database:
- ModelSEED: NADPH + O2 + H+ = H2O + NADP + Ceramide II

Names: Inositolphosphorylceramide-B C-26 hydroxylase; SCS7

Source identifiers: ModelSEED rxn30195
MetaNetX MNXR179159
